Reactions with no subsystem in Yarrowia lipolytica (part 1 of 7)
Subsystem of Loira2012_MetabolicNetwork_Y.lipolytica (BioModels MODEL1111190000), a genome-scale metabolic model of Yarrowia lipolytica. It holds 1296 reactions and 631 genes.

1. (R,R)-butanediol dehydrogenase
   (R,R)-2,3-butanediol + NAD <=> (R)-acetoin + H+ + NADH  (cytoplasm)
   Genes: YALI0D01738g or YALI0C06171g or YALI0E12463g or YALI0A15147g or YALI0F25003g or YALI0F08129g or YALI0B08404g or YALI0E19921g or YALI0F29623g

2. 2-dehydropantoate 2-reductase
   2-dehydropantoate + H+ + NADPH => (R)-pantoate + NADP(+)  (mitochondrion)
   Genes: YALI0D03135g

3. aldehyde dehydrogenase (acetylaldehyde, NADP)
   acetaldehyde + NADP(+) + H2O => acetate + 2 H+ + NADPH  (mitochondrion)
   Genes: YALI0C03025g or YALI0E00264g

4. acetyl-CoA synthetase
   acetate + ATP + CoA => acetyl-CoA + AMP + pyrophosphate  (mitochondrion)
   Genes: YALI0F05962g

5. 2-isopropylmalate synthase
   3-methyl-2-oxobutanoate + acetyl-CoA + H2O => 2-isopropylmalate + CoA + H+  (mitochondrion)
   Genes: YALI0B07447g

6. acetyl-CoA ACP transacylase
   acetyl-CoA + acyl-carrier protein <=> acetyl-[acyl-carrier protein] + CoA  (mitochondrion)
   Genes: YALI0F30679g and YALI0A19096g and YALI0C19624g and (YALI0D14850g or YALI0D24629g) and YALI0F29975g and YALI0E18590g

7. fatty acyl-ACP synthase (n-C8:0ACP), lumped reaction
   acetyl-[acyl-carrier protein] + 3 carboxyacetyl-[acyl-carrier protein] + 9 H+ + 6 NADPH => 3 CO2 + 6 NADP(+) + octanoyl-[acyl-carrier protein] + 3 H2O + 3 acyl-carrier protein  (mitochondrion)
   Genes: YALI0F30679g and YALI0A19096g and YALI0C19624g and (YALI0D14850g or YALI0D24629g) and YALI0F29975g and YALI0E18590g

8. aldehyde dehydrogenase (indole-3-acetaldehyde, NADP)
   indol-3-ylacetaldehyde + NADP(+) + H2O => 2 H+ + indole-3-acetate + NADPH  (mitochondrion)
   Genes: YALI0C03025g or YALI0E00264g

9. D1-pyrroline-5-carboxylate dehydrogenase
   L-glutamic 5-semialdehyde + NADP(+) + H2O => 2 H+ + L-glutamate + NADPH  (mitochondrion)
   Genes: YALI0B09647g

10. acteylornithine transaminase
   2-acetamido-5-oxopentanoate + L-glutamate => 2-oxoglutarate + N(2)-acetyl-L-ornithine  (mitochondrion)
   Genes: YALI0D22847g

11. aspartate transaminase
   2-oxoglutarate + L-aspartate <=> L-glutamate + oxaloacetate(2-)  (mitochondrion)
   Genes: YALI0F29337g

12. glutamyl-tRNA synthetase
   ATP + L-glutamate + tRNA(Glu), mitchondrial => AMP + pyrophosphate + Glu-tRNA(Glu)  (mitochondrion)
   Genes: YALI0E17919g

13. protein production
   Glu-tRNA(Glu) => protein  (mitochondrion)

14. isoleucine transaminase
   2-oxoglutarate + L-isoleucine <=> (S)-3-methyl-2-oxopentanoate + L-glutamate  (mitochondrion)
   Genes: YALI0D01265g

15. isa fatty acid
   (S)-3-methyl-2-oxopentanoate => fatty acid  (mitochondrion)

16. lysophosphatidylcholine acyltransferase
   1-acylglycerophosphocholine + fatty acid <=> phosphatidylcholine + H2O  (mitochondrion)
   Genes: YALI0C14036g

17. L-alanine transaminase
   2-oxoglutarate + L-alanine <=> L-glutamate + pyruvate  (mitochondrion)
   Genes: YALI0D06325g

18. leucine transaminase
   2-oxoglutarate + L-leucine <=> 4-methyl-2-oxopentanoate + L-glutamate  (mitochondrion)
   Genes: YALI0D01265g

19. N-acteylglutamate synthase
   acetyl-CoA + L-glutamate => CoA + H+ + N-acetyl-L-glutamate(2-)  (mitochondrion)
   Genes: YALI0B16390g or YALI0E13057g

20. acetylglutamate kinase
   ATP + N-acetyl-L-glutamate(2-) => ADP + N-acetyl-L-gamma-glutamyl phosphate  (mitochondrion)
   Genes: YALI0B17666g

21. N-acetyl-g-glutamyl-phosphate reductase
   H+ + N-acetyl-L-gamma-glutamyl phosphate + NADPH => 2-acetamido-5-oxopentanoate + NADP(+) + phosphate  (mitochondrion)
   Genes: YALI0B17666g

22. isocitrate dehydrogenase (NADP+)
   isocitrate(3-) + NADP(+) => 2-oxoglutarate + CO2 + NADPH  (mitochondrion)
   Genes: YALI0F04095g

23. homocitrate synthase
   2-oxoglutarate + acetyl-CoA + H2O => CoA + H+ + homocitrate(3-)  (mitochondrion)

24. 2-methylcitrate dehydratase
   homocitrate(3-) <=> but-1-ene-1,2,4-tricarboxylic acid + H2O  (mitochondrion)
   Genes: YALI0E02728g

25. homoacontinate hydratase
   but-1-ene-1,2,4-tricarboxylic acid + H2O <=> homoisocitrate(3-)  (mitochondrion)
   Genes: YALI0E02728g

26. homoisocitrate dehydrogenase
   homoisocitrate(3-) + NAD <=> 2-oxaloglutaric acid + H+ + NADH  (mitochondrion)
   Genes: YALI0D10593g

27. non-enzymatic reaction
   2-oxaloglutaric acid + H+ <=> 2-oxoadipic acid + CO2  (mitochondrion)

28. L-erythro-4-hydroxyglutamate:2-oxoglutarate aminotransferase
   2-oxoglutarate + erythro-4-hydroxy-L-glutamic acid => 4-hydroxy-2-oxoglutarate(2-) + L-glutamate  (mitochondrion)
   Genes: YALI0F29337g

29. ornithine transacetylase
   L-glutamate + N(2)-acetyl-L-ornithine => N-acetyl-L-glutamate(2-) + ornithine  (mitochondrion)
   Genes: YALI0E13057g

30. tyrosine transaminase
   3-(4-hydroxyphenyl)pyruvate + L-glutamate => 2-oxoglutarate + L-tyrosine  (mitochondrion)
   Genes: YALI0F29337g

31. oxoglutarate dehydrogenase (lipoamide)
   2-oxoglutarate + H+ + lipoamide <=> CO2 + S(8)-succinyldihydrolipoamide  (mitochondrion)
   Genes: YALI0E16929g and YALI0D20768g and YALI0E33517g

32. oxoglutarate dehydrogenase (dihydrolipoamide S-succinyltransferase)
   CoA + S(8)-succinyldihydrolipoamide => dihydrolipoamide + succinyl-CoA  (mitochondrion)
   Genes: YALI0E16929g and YALI0D20768g and YALI0E33517g

33. glycine-cleavage complex (lipoamide)
   dihydrolipoamide + NAD <=> H+ + lipoamide + NADH  (mitochondrion)
   Genes: (YALI0E16929g or YALI0E00242g) and (YALI0E33517g or YALI0E00242g) and (YALI0E16929g or YALI0F02849g) and (YALI0E33517g or YALI0F02849g) and YALI0D20768g and (YALI0E16929g or YALI0A09856g) and (YALI0E33517g or YALI0A09856g)

34. glycine-cleavage complex (lipoamide)
   L-glycine + H+ + lipoamide <=> CO2 + S(8)-aminomethyldihydrolipoamide  (mitochondrion)
   Genes: YALI0E00242g and YALI0F02849g and YALI0D20768g and YALI0A09856g

35. glycine-cleavage system (lipoamide)
   THF + S(8)-aminomethyldihydrolipoamide => 5,10-methylenetetrahydrofolate(2-) + ammonium + dihydrolipoamide  (mitochondrion)
   Genes: YALI0E00242g and YALI0F02849g and YALI0D20768g and YALI0A09856g

36. glycine hydroxymethyltransferase
   THF + L-serine <=> 5,10-methylenetetrahydrofolate(2-) + L-glycine + H2O  (mitochondrion)
   Genes: YALI0D22484g

37. methylenetetrahydrofolate dehydrogenase (NADP)
   5,10-methylenetetrahydrofolate(2-) + NADP(+) <=> 5,10-methenyl-THF + NADPH  (mitochondrion)
   Genes: YALI0F30745g or YALI0E01056g

38. methenyltetrahydrifikate cyclohydrolase
   5,10-methenyl-THF + H2O <=> 10-formyl-THF + H+  (mitochondrion)
   Genes: YALI0F30745g or YALI0E01056g

39. methionyl-tRNA formyltransferase
   10-formyl-THF + Met-tRNA(Met) => THF + fMet-tRNA(fMet) + H+  (mitochondrion)
   Genes: YALI0F06820g

40. formate-tetrahydrofolate ligase
   THF + ATP + formate => 10-formyl-THF + ADP + phosphate  (mitochondrion)
   Genes: YALI0F30745g or YALI0E01056g

41. glycine cleavage system
   THF + L-glycine + NAD => 5,10-methylenetetrahydrofolate(2-) + ammonium + CO2 + NADH  (mitochondrion)
   Genes: YALI0E00242g and YALI0F02849g and YALI0D20768g and YALI0A09856g

42. glycine-cleavage complex (lipoylprotein)
   THF + H+ + S(8)-aminomethyldihydrolipoylprotein => 5,10-methylenetetrahydrofolate(2-) + ammonium + dihydrolipoylprotein  (mitochondrion)
   Genes: YALI0E00242g and YALI0F02849g and YALI0D20768g and YALI0A09856g

43. glycine-cleavage complex (lipoylprotein)
   dihydrolipoylprotein + NAD <=> H+ + lipoylprotein + NADH  (mitochondrion)
   Genes: YALI0E00242g and YALI0F02849g and YALI0D20768g and YALI0A09856g

44. glycine-cleavage complex (lipoylprotein)
   L-glycine + H+ + lipoylprotein <=> CO2 + S(8)-aminomethyldihydrolipoylprotein  (mitochondrion)
   Genes: YALI0E00242g and YALI0F02849g and YALI0D20768g and YALI0A09856g

45. protein production
   fMet-tRNA(fMet) => protein  (mitochondrion)

46. tetrahydrofolate aminomethyltransferase
   5,10-methenyl-THF + H2O => 5-formyltetrahydrofolic acid + H+  (mitochondrion)
   Genes: YALI0E00242g and YALI0E27005g and YALI0F02849g and YALI0F20702g and YALI0A09856g

47. 5-formethyltetrahydrofolate cyclo-ligase
   5-formyltetrahydrofolic acid + ATP => 5,10-methenyl-THF + ADP + phosphate  (mitochondrion)

48. 5-aminolevulinate synthase
   L-glycine + H+ + succinyl-CoA => 5-aminolevulinate + CO2 + CoA  (mitochondrion)
   Genes: YALI0C06083g

49. succinate-CoA ligase (ADP-forming)
   ATP + CoA + succinate <=> ADP + phosphate + succinyl-CoA  (mitochondrion)
   Genes: YALI0D04741g and YALI0E24013g

50. valine transaminase, mitochondiral
   2-oxoglutarate + L-valine <=> 3-methyl-2-oxobutanoate + L-glutamate  (mitochondrion)
   Genes: YALI0D01265g

51. tyrosyl-tRNA synthetase
   ATP + L-tyrosine + tRNA(Tyr), mitchondrial => AMP + pyrophosphate + Tyr-tRNA(Tyr)  (mitochondrion)
   Genes: YALI0E29139g

52. protein production
   Tyr-tRNA(Tyr) => protein  (mitochondrion)

53. L-hydroxyproline dehydrogenase (NADP)
   NADP(+) + trans-4-hydroxy-L-proline => 1-pyrroline-3-hydroxy-5-carboxylic acid + 2 H+ + NADPH  (mitochondrion)
   Genes: YALI0B09647g

54. L-1-pyrroline-3-hydroxy-5-carboxylate dehydrogenase
   1-pyrroline-3-hydroxy-5-carboxylic acid + NAD + 2 H2O => erythro-4-hydroxy-L-glutamic acid + H+ + NADH  (mitochondrion)
   Genes: YALI0B09647g

55. L-4-hydroxyglutamate semialdehyde dehydrogenase
   L-4-hydroxyglutamic semialdehyde + NAD + H2O <=> erythro-4-hydroxy-L-glutamic acid + 2 H+ + NADH  (mitochondrion)
   Genes: YALI0B09647g

56. L-1-pyrroline-3-hydroxy-5-carboxylate spontaneous conversion to L-4-hydroxyglutamate semialdehyde
   1-pyrroline-3-hydroxy-5-carboxylic acid + H+ + H2O <=> L-4-hydroxyglutamic semialdehyde  (mitochondrion)

57. malic enzyme (NADP)
   (S)-malate + NADP(+) => CO2 + NADPH + pyruvate  (mitochondrion)
   Genes: YALI0E18634g

58. 2-aceto-2-hydroxybutanoate synthase
   2-oxobutanoate + H+ + pyruvate => (S)-2-acetyl-2-hydroxybutanoate + CO2  (mitochondrion)
   Genes: YALI0C09636g and (YALI0C00253g or YALI0D06930g)

59. ketol-acid reductoisomerase (2-aceto-2-hydroxybutanoate)
   (S)-2-acetyl-2-hydroxybutanoate + H+ + NADPH => (2R,3R)-2,3-dihydroxy-3-methylpentanoate + NADP(+)  (mitochondrion)
   Genes: YALI0D03135g

60. dihydroxy-acid dehydratase (2,3-dihydroxy-3-methylpentanoate)
   (2R,3R)-2,3-dihydroxy-3-methylpentanoate => (S)-3-methyl-2-oxopentanoate + H2O  (mitochondrion)
   Genes: YALI0C23408g

61. NADP phosphatase
   NADP(+) + H2O => NAD + phosphate  (mitochondrion)

62. acetolactate synthase
   H+ + 2 pyruvate => 2-acetyllactic acid + CO2  (mitochondrion)
   Genes: YALI0C09636g and (YALI0C00253g or YALI0D06930g)

63. acetohydroxy acid isomeroreductase
   2-acetyllactic acid + H+ + NADPH => (R)-2,3-dihydroxy-3-methylbutanoate + NADP(+)  (mitochondrion)
   Genes: YALI0D03135g

64. dihydroxy-acid dehydratase (2,3-dihydroxy-3-methylbutanoate)
   (R)-2,3-dihydroxy-3-methylbutanoate => 3-methyl-2-oxobutanoate + H2O  (mitochondrion)
   Genes: YALI0C23408g

65. pyruvate dehydrogenase
   CoA + NAD + pyruvate => acetyl-CoA + CO2 + NADH  (mitochondrion)
   Genes: YALI0E27005g and YALI0F20702g and YALI0D20768g and YALI0B09845g and YALI0D23683g

66. acetyl-CoA C-acetyltransferase
   2 acetyl-CoA => acetoacetyl-CoA + CoA  (mitochondrion)
   Genes: YALI0B08536g

67. hydroxymethylglutaryl CoA synthase
   3-hydroxy-3-methylglutaryl-CoA + CoA + H+ <=> acetoacetyl-CoA + acetyl-CoA + H2O  (mitochondrion)
   Genes: YALI0F30481g

68. acetyl-Coa carboxylase
   acetyl-CoA + ATP + bicarbonate <=> ADP + H+ + malonyl-CoA + phosphate  (mitochondrion)
   Genes: YALI0C11407g

69. malonyl-CoA-ACP transacylase
   malonyl-CoA + acyl-carrier protein <=> carboxyacetyl-[acyl-carrier protein] + CoA  (mitochondrion)
   Genes: YALI0F30679g and YALI0A19096g and YALI0C19624g and (YALI0D14850g or YALI0D24629g) and YALI0F29975g and YALI0E18590g

70. fatty-acyl-ACP synthase (n-C10:0ACP)
   carboxyacetyl-[acyl-carrier protein] + 3 H+ + 2 NADPH + octanoyl-[acyl-carrier protein] => CO2 + decanoyl-[acyl-carrier protein] + 2 NADP(+) + H2O + acyl-carrier protein  (mitochondrion)
   Genes: YALI0F30679g and YALI0A19096g and YALI0C19624g and (YALI0D14850g or YALI0D24629g) and YALI0F29975g and YALI0E18590g

71. fatty-acyl-ACP synthase (n-C12:0ACP)
   carboxyacetyl-[acyl-carrier protein] + decanoyl-[acyl-carrier protein] + 3 H+ + 2 NADPH => CO2 + lauroyl-[acyl-carrier protein] + 2 NADP(+) + H2O + acyl-carrier protein  (mitochondrion)
   Genes: YALI0F30679g and YALI0A19096g and YALI0C19624g and (YALI0D14850g or YALI0D24629g) and YALI0F29975g and YALI0E18590g

72. fatty-acyl-ACP synthase (n-C14:0ACP)
   carboxyacetyl-[acyl-carrier protein] + 3 H+ + lauroyl-[acyl-carrier protein] + 2 NADPH => CO2 + myristoyl-[acyl-carrier protein] + 2 NADP(+) + H2O + acyl-carrier protein  (mitochondrion)
   Genes: YALI0F30679g and YALI0A19096g and YALI0C19624g and (YALI0D14850g or YALI0D24629g) and YALI0F29975g and YALI0E18590g

73. fatty-acyl-ACP synthase (n-C16:0ACP)
   carboxyacetyl-[acyl-carrier protein] + 3 H+ + myristoyl-[acyl-carrier protein] + 2 NADPH => CO2 + 2 NADP(+) + palmitoyl-[acyl-carrier protein] + H2O + acyl-carrier protein  (mitochondrion)
   Genes: YALI0F30679g and YALI0A19096g and YALI0C19624g and (YALI0D14850g or YALI0D24629g) and YALI0F29975g and YALI0E18590g

74. fatty-acyl-ACP synthase (n-C18:0ACP)
   carboxyacetyl-[acyl-carrier protein] + 3 H+ + 2 NADPH + palmitoyl-[acyl-carrier protein] => CO2 + 2 NADP(+) + stearoyl-[acyl-carrier protein] + H2O + acyl-carrier protein  (mitochondrion)
   Genes: YALI0F30679g and YALI0A19096g and YALI0C19624g and (YALI0D14850g or YALI0D24629g) and YALI0F29975g and YALI0E18590g

75. fatty-acyl-ACP synthase (n-C18:1ACP)
   carboxyacetyl-[acyl-carrier protein] + 4 H+ + 3 NADPH + oxygen + palmitoyl-[acyl-carrier protein] => CO2 + cis-vaccenoyl-[acyl-carrier protein] + 3 NADP(+) + 3 H2O + acyl-carrier protein  (mitochondrion)
   Genes: YALI0F30679g and YALI0A19096g and YALI0C19624g and (YALI0D14850g or YALI0D24629g) and YALI0F29975g and YALI0E18590g

76. fatty-acyl-ACP synthase (n-C18:2ACP)
   carboxyacetyl-[acyl-carrier protein] + 5 H+ + 4 NADPH + 2 oxygen + palmitoyl-[acyl-carrier protein] => CO2 + 4 NADP(+) + octadec-9-ynoyl-[acyl-carrier protein] + 5 H2O + acyl-carrier protein  (mitochondrion)
   Genes: YALI0F30679g and YALI0A19096g and YALI0C19624g and (YALI0D14850g or YALI0D24629g) and YALI0F29975g and YALI0E18590g

77. fatty-acyl-ACP synthase (n-C16:1ACP)
   carboxyacetyl-[acyl-carrier protein] + 4 H+ + myristoyl-[acyl-carrier protein] + 3 NADPH + oxygen => CO2 + cis-palmitoleoyl-[acyl-carrier protein] + 3 NADP(+) + 3 H2O + acyl-carrier protein  (mitochondrion)
   Genes: YALI0F30679g and YALI0A19096g and YALI0C19624g and (YALI0D14850g or YALI0D24629g) and YALI0F29975g and YALI0E18590g

78. fatty-acyl-ACP synthase (n-C14:1ACP)
   carboxyacetyl-[acyl-carrier protein] + 4 H+ + lauroyl-[acyl-carrier protein] + 3 NADPH + oxygen => (Z)-tetradec-7-enoyl-[acyl-carrier protein] + CO2 + 3 NADP(+) + 3 H2O + acyl-carrier protein  (mitochondrion)
   Genes: YALI0F30679g and YALI0A19096g and YALI0C19624g and (YALI0D14850g or YALI0D24629g) and YALI0F29975g and YALI0E18590g

79. acetyl-CoA hydrolase
   acetyl-CoA + H2O => acetate + CoA + H+  (mitochondrion)
   Genes: YALI0E30965g

80. carnitine O-aceyltransferase
   (R)-carnitine + acetyl-CoA <=> CoA + O-acetylcarnitine  (mitochondrion)
   Genes: YALI0B10340g

81. citrate synthase
   acetyl-CoA + oxaloacetate(2-) + H2O => citrate(3-) + CoA + H+  (mitochondrion)
   Genes: YALI0E00638g or YALI0E02684g

82. citrate to cis-aconitate(3-)
   citrate(3-) <=> cis-aconitate(3-) + H2O  (mitochondrion)
   Genes: YALI0D09361g

83. cis-aconitate(3-) to isocitrate
   cis-aconitate(3-) + H2O <=> isocitrate(3-)  (mitochondrion)
   Genes: YALI0D09361g

84. isocitrate dehydrogenase (NAD+)
   isocitrate(3-) + NAD => 2-oxoglutarate + CO2 + NADH  (mitochondrion)
   Genes: YALI0E05137g and YALI0D06303g

85. spontaneous cis-aconitate(3-) to trans-aconitate
   cis-aconitate(3-) <=> trans-aconitate(3-)  (mitochondrion)

86. serine-pyruvate transaminase
   L-serine + pyruvate <=> hydroxypyruvate + L-alanine  (mitochondrion)
   Genes: YALI0E16643g

87. 2-methylcitrate synthase
   oxaloacetate(2-) + propionyl-CoA + H2O => 2-methylcitrate(3-) + CoA + H+  (mitochondrion)
   Genes: YALI0E00638g or YALI0E02684g

88. aconitase
   2-methylcitrate(3-) <=> (2S,3R)-3-hydroxybutane-1,2,3-tricarboxylic acid  (mitochondrion)
   Genes: YALI0F02497g

89. methylisocitrate lyase
   (2S,3R)-3-hydroxybutane-1,2,3-tricarboxylic acid => pyruvate + succinate  (mitochondrion)
   Genes: YALI0F31999g

90. succinate dehydrogenase (ubiquinone-6)
   succinate + ubiquinone-6 <=> fumarate + ubiquinol-6  (mitochondrion)
   Genes: YALI0A14784g and YALI0D11374g and YALI0E29667g and YALI0D23397g

91. fumarase
   fumarate + H2O <=> (S)-malate  (mitochondrion)
   Genes: YALI0C06776g

92. malate dehydrogenase
   (S)-malate + NAD <=> H+ + NADH + oxaloacetate(2-)  (mitochondrion)
   Genes: YALI0D16753g

93. malic enzyme (NAD)
   (S)-malate + NAD => CO2 + NADH + pyruvate  (mitochondrion)
   Genes: YALI0E18634g

94. fumarate reductase
   FADH2 + fumarate => FAD + succinate  (mitochondrion)
   Genes: YALI0A14784g and YALI0E29667g and YALI0D23397g and YALI0D11374g

95. 2-deoxy-D-arabino-heptulosonate 7-phosphate synthetase
   D-erythrose 4-phosphate(2-) + phosphoenolpyruvate + H2O => 7-phospho-2-dehydro-3-deoxy-D-arabino-heptonic acid + phosphate  (mitochondrion)
   Genes: YALI0B20020g

96. 2-hydroxybutyrate:NAD+ oxidoreductase
   2-hydroxybutyric acid + NAD <=> 2-oxobutanoate + H+ + NADH  (cytoplasm)

97. O-succinylhomoserine lyase (elimination)
   O-succinyl-L-homoserine + H2O <=> 2-oxobutanoate + ammonium + H+ + succinate  (cytoplasm)
   Genes: YALI0D17402g

98. 2-oxo-4-methyl-3-carboxypentanoate decarboxylation
   (2S)-2-isopropyl-3-oxosuccinate(2-) + H+ => 4-methyl-2-oxopentanoate + CO2  (mitochondrion)
   Genes: YALI0D01265g

99. 3',5'-cyclic-nucleotide phosphodiesterase
   3',5'-cyclic dAMP + H2O => dAMP + H+  (cytoplasm)
   Genes: YALI0A08041g

100. 5'-nucleotidase (dAMP)
   dAMP + H2O => 2'-deoxyadenosine + phosphate  (cytoplasm)

101. purine-nucleoside phosphorylase (deoxyadenosine)
   2'-deoxyadenosine + phosphate <=> 2-deoxy-D-ribofuranose 1-phosphate + adenine  (cytoplasm)
   Genes: YALI0F30129g

102. deoxyuridine phosphorylase
   2'-deoxyuridine + phosphate <=> 2-deoxy-D-ribofuranose 1-phosphate + uracil  (cytoplasm)
   Genes: YALI0F30129g

103. purine-nucleoside phosphorylase (deoxyguanosine)
   2'-deoxyguanosine + phosphate <=> 2-deoxy-D-ribofuranose 1-phosphate + guanine  (cytoplasm)
   Genes: YALI0F30129g

104. purine-nucleoside phosphorylase (deoxyinosine)
   2'-deoxyinosine + phosphate <=> 2-deoxy-D-ribofuranose 1-phosphate + hypoxanthine  (cytoplasm)
   Genes: YALI0F30129g

105. thymidine phosphorylase
   phosphate + thymidine <=> 2-deoxy-D-ribofuranose 1-phosphate + thymine  (cytoplasm)
   Genes: YALI0F30129g

106. hypoxanthine phosphoribosyltransferase (Hypoxanthine)
   PRPP + hypoxanthine <=> pyrophosphate + IMP  (cytoplasm)
   Genes: YALI0E16753g

107. 5'-nucleotidase (IMP)
   IMP + H2O => inosine + phosphate  (cytoplasm)
   Genes: YALI0E11913g

108. insosine kinase
   ATP + inosine => ADP + H+ + IMP  (cytoplasm)

109. adenylosuccinate synthase
   GTP + IMP + L-aspartate => GDP + 2 H+ + adenylo-succinate + phosphate  (cytoplasm)
   Genes: YALI0E28963g

110. adenylosuccinate lyase
   adenylo-succinate <=> AMP + fumarate  (cytoplasm)
   Genes: YALI0B17402g

111. adenylosuccinate lyase
   5'-phosphoribosyl-4-(N-succinocarboxamide)-5-aminoimidazole <=> AICAR + fumarate  (cytoplasm)
   Genes: YALI0B17402g

112. phosphoribosylaminoimidazolecarboxamide formyltransferase
   10-formyl-THF + AICAR <=> THF + phosphoribosyl-formamido-carboxamide  (cytoplasm)
   Genes: YALI0D24409g

113. formate-tetrahydrofolate ligase
   THF + ATP + formate => 10-formyl-THF + ADP + phosphate  (cytoplasm)
   Genes: YALI0F30745g or YALI0E01056g

114. methenyltetrahydrofolate cyclohydrolase
   5,10-methenyl-THF + H2O <=> 10-formyl-THF + H+  (cytoplasm)
   Genes: YALI0F30745g or YALI0E01056g

115. glycinamide ribotide transformylase
   10-formyl-THF + 5-phospho-ribosyl-glycineamide => THF + H+ + 5'-phosphoribosyl-N-formylglycineamide  (cytoplasm)
   Genes: YALI0D03069g

116. glycine hydroxymethyltransferase
   THF + L-serine <=> 5,10-methylenetetrahydrofolate(2-) + L-glycine + H2O  (cytoplasm)
   Genes: YALI0E16346g

117. 3-methyl-2-oxobutanoate hydroxymethyltransferase
   3-methyl-2-oxobutanoate + 5,10-methylenetetrahydrofolate(2-) + H2O => 2-dehydropantoate + THF  (cytoplasm)
   Genes: YALI0B18898g

118. 2-dehydropantoate 2-reductase
   2-dehydropantoate + H+ + NADPH => (R)-pantoate + NADP(+)  (cytoplasm)
   Genes: YALI0F20900g

119. pantothenate synthase
   (R)-pantoate + ATP + beta-alanine => (R)-pantothenate + AMP + pyrophosphate + H+  (cytoplasm)
   Genes: YALI0B06006g

120. pantothenate kinase
   (R)-pantothenate + ATP => (R)-4'-phosphopantothenic acid + ADP + H+  (cytoplasm)
   Genes: YALI0D25476g

121. phosphopantothenate-cysteine ligase
   (R)-4'-phosphopantothenic acid + CTP + L-cysteine => CMP + pyrophosphate + H+ + N-[(R)-4-phosphonopantothenoyl]-L-cysteine  (cytoplasm)

122. phosphopantothenoylcysteine decarboxylase
   H+ + N-[(R)-4-phosphonopantothenoyl]-L-cysteine => CO2 + pantetheine 4'-phosphate  (cytoplasm)

123. pantetheine-phosphate adenylyltransferase
   ATP + H+ + pantetheine 4'-phosphate => 3'-dephospho-CoA + pyrophosphate  (cytoplasm)

124. dephospho-CoA kinase
   3'-dephospho-CoA + ATP => ADP + CoA + H+  (cytoplasm)

125. aldehyde dehydrogenase (acetaldehyde, NADP)
   acetaldehyde + NADP(+) + H2O => acetate + 2 H+ + NADPH  (cytoplasm)
   Genes: YALI0F04444g

126. acetyl-CoA hydrolase
   acetate + CoA + H+ <=> acetyl-CoA + H2O  (cytoplasm)
   Genes: YALI0E30965g

127. 2-isopropylmalate synthase
   3-methyl-2-oxobutanoate + acetyl-CoA + H2O => 2-isopropylmalate + CoA + H+  (cytoplasm)
   Genes: YALI0B07447g

128. 2-isopropylmalate hydratase
   2-isopropylmaleic acid + H2O <=> 2-isopropylmalate  (cytoplasm)
   Genes: YALI0B01364g

129. acetyl-CoA ACP transacylase
   acetyl-CoA + acyl-carrier protein <=> acetyl-[acyl-carrier protein] + CoA  (cytoplasm)
   Genes: YALI0B15059g and YALI0B19382g

130. acetyl-CoA C-acetyltransferase
   2 acetyl-CoA => acetoacetyl-CoA + CoA  (cytoplasm)
   Genes: YALI0B08536g

131. hydroxymethylglutaryl CoA synthase
   3-hydroxy-3-methylglutaryl-CoA + CoA + H+ <=> acetoacetyl-CoA + acetyl-CoA + H2O  (cytoplasm)
   Genes: YALI0F30481g

132. acetyl-CoA carboxylase, reaction
   acetyl-CoA + ATP + bicarbonate <=> ADP + H+ + malonyl-CoA + phosphate  (cytoplasm)
   Genes: YALI0C11407g

133. fatty acid synthase (n-C10:0)
   3 H+ + malonyl-CoA + 2 NADPH + octanoate => CO2 + CoA + decanoate + 2 NADP(+) + H2O  (cytoplasm)
   Genes: YALI0E23185g and YALI0B15059g and YALI0C11407g and YALI0B19382g

134. fatty acid synthase (n-C12:0)
   decanoate + 3 H+ + malonyl-CoA + 2 NADPH => CO2 + CoA + laurate + 2 NADP(+) + H2O  (cytoplasm)
   Genes: YALI0E23185g and YALI0B15059g and YALI0C11407g and YALI0B19382g

135. fatty acid synthase (n-C14:0)
   3 H+ + laurate + malonyl-CoA + 2 NADPH => CO2 + CoA + myristate + 2 NADP(+) + H2O  (cytoplasm)
   Genes: YALI0E23185g and YALI0B15059g and YALI0C11407g and YALI0B19382g

136. fatty acid synthase (n-C16:0)
   3 H+ + malonyl-CoA + myristate + 2 NADPH => CO2 + CoA + 2 NADP(+) + palmitate + H2O  (cytoplasm)
   Genes: YALI0E23185g and YALI0B15059g and YALI0C11407g and YALI0B19382g

137. aldehyde dehydrogenase (indole-3-acetaldehyde, NADP)
   indol-3-ylacetaldehyde + NADP(+) + H2O => 2 H+ + indole-3-acetate + NADPH  (cytoplasm)
   Genes: YALI0F04444g

138. C-3 sterol dehydrogenase
   NADP(+) + zymosterol intermediate 1c <=> CO2 + H+ + NADPH + zymosterol intermediate 2  (cytoplasm)
   Genes: YALI0C22165g

139. C-3 sterol keto reductase (zymosterol)
   H+ + NADPH + zymosterol intermediate 2 => NADP(+) + zymosterol  (cytoplasm)
   Genes: YALI0B17644g

140. C-4 methyl sterol oxidase
   4alpha-methylzymosterol + H+ + NADPH + oxygen <=> NADP(+) + H2O + zymosterol intermediate 1a  (cytoplasm)
   Genes: YALI0F11297g

141. C-4 methyl sterol oxidase
   H+ + NADPH + oxygen + zymosterol intermediate 1a <=> NADP(+) + 2 H2O + zymosterol intermediate 1b  (cytoplasm)
   Genes: YALI0F11297g

142. C-4 methyl sterol oxidase
   H+ + NADPH + oxygen + zymosterol intermediate 1b <=> NADP(+) + H2O + zymosterol intermediate 1c  (cytoplasm)
   Genes: YALI0F11297g

143. D-arabinose 1-dehydrogenase (NADP)
   D-arabinose + NADP(+) => D-arabinono-1,4-lactone + H+ + NADPH  (cytoplasm)
   Genes: YALI0E18348g or YALI0C00319g or YALI0F18590g or YALI0F06974g or YALI0B21780g or YALI0D04092g or YALI0A15906g or YALI0C09119g or YALI0D07634g or YALI0A19910g or YALI0B07117g

144. D-arabinono-1,4-lactone oxidase
   D-arabinono-1,4-lactone + oxygen <=> dehydro-D-arabinono-1,4-lactone + hydrogen peroxide  (cytoplasm)
   Genes: YALI0A21263g

145. D-arabinose 1-dehydrogenase (NAD)
   D-arabinose + NAD <=> D-arabinono-1,4-lactone + H+ + NADH  (cytoplasm)
   Genes: YALI0F30811g

146. glucose 6-phosphate dehydrogenase
   D-glucose 6-phosphate + NADP(+) => 6-O-phosphono-D-glucono-1,5-lactone + H+ + NADPH  (cytoplasm)
   Genes: YALI0E22649g

147. 6-phosphogluconolactonase
   6-O-phosphono-D-glucono-1,5-lactone + H2O => 6-phospho-D-gluconate + H+  (cytoplasm)
   Genes: YALI0E11671g

148. phosphogluconate dehydrogenase
   6-phospho-D-gluconate + NADP(+) => CO2 + D-ribulose 5-phosphate + NADPH  (cytoplasm)
   Genes: YALI0B15598g

149. 3,4-dihydroxy-2-butanone-4-phosphate synthase
   D-ribulose 5-phosphate => 2-hydroxy-3-oxobutyl phosphate + formate + H+  (cytoplasm)
   Genes: YALI0B08965g

150. riboflavin synthase
   2-hydroxy-3-oxobutyl phosphate + 5-amino-6-(D-ribitylamino)uracil => 6,7-dimethyl-8-(1-D-ribityl)lumazine + phosphate + 2 H2O  (cytoplasm)
   Genes: YALI0A12045g

151. riboflavin synthase
   2 6,7-dimethyl-8-(1-D-ribityl)lumazine => 5-amino-6-(D-ribitylamino)uracil + riboflavin  (cytoplasm)
   Genes: YALI0C01111g

152. riboflavin kinase
   ATP + riboflavin => ADP + FMN + H+  (cytoplasm)
   Genes: YALI0B01826g

153. FMN adenylyltransferase
   ATP + FMN + H+ => pyrophosphate + FAD  (cytoplasm)
   Genes: YALI0D25564g

154. biomass production
   1.1358 (1->3)-beta-D-glucan + 0.051 AMP + 59.276 ATP + 0.05 CMP + 0.003587 dAMP + 0.002432 dCMP + 0.002432 dGMP + 0.003587 dTMP + 0.32518 L-glycine + 0.51852 glycogen + 0.051 GMP + lipid + 0.82099 mannan + 0.02 sulphate + 0.067 UMP + 0.0009 riboflavin + 1e-06 (1->6)-beta-D-glucan + 0.04288 Cys-tRNA(Cys) + 0.268 Glu-tRNA(Glu) + 0.25371 Ser-tRNA(Ser) + 0.075041 His-tRNA(His) + 0.25014 Leu-tRNA(Leu) + 0.35734 Ala-tRNA(Ala) + 0.268 Gln-tRNA(Gln) + 0.028 Trp-tRNA(Trp) + 0.17152 Asp-tRNA(Asp) + 0.19653 Thr-tRNA(Thr) + 0.12864 Pro-tRNA(Pro) + 0.17152 Asn-tRNA(Asn) + 0.050027 Met-tRNA(Met) + 0.096481 Tyr-tRNA(Tyr) + 0.25728 Val-tRNA(Val) + 0.11435 Phe-tRNA(Phe) + 0.13579 Arg-tRNA(Arg) + 0.23942 Lys-tRNA(Lys) + 0.17152 Ile-tRNA(Ile) + 1e-06 Gly-tRNA(Gly) => 59.276 ADP + biomass + 59.305 phosphate + 0.04288 tRNA(Cys), cytoplasmic + 0.268 tRNA(Glu), cytoplasmic + 0.25371 tRNA(Ser), cytoplasmic + 0.075041 tRNA(His), cytoplasmic + 0.25014 tRNA(Leu), cytoplasmic + 0.35734 tRNA(Ala), cytoplasmic + 0.268 tRNA(Gln), cytoplasmic + 0.028 tRNA(Trp), cytoplasmic + 0.17152 tRNA(Asp), cytoplasmic + 0.19653 tRNA(Thr), cytoplasmic + 0.12864 tRNA(Pro), cytoplasmic + 0.17152 tRNA(Asn), cytoplasmic + 0.050027 tRNA(Met), cytoplasmic + 0.096481 tRNA(Tyr), cytoplasmic + 0.25728 tRNA(Val), cytoplasmic + 0.11435 tRNA(Phe), cytoplasmic + 0.13579 tRNA(Arg), cytoplasmic + 0.23942 tRNA(Lys), cytoplasmic + 0.17152 tRNA(Ile), cytoplasmic + 1e-06 tRNA(Gly), cytoplasmic  (cytoplasm)

155. alanyl-tRNA synthetase
   ATP + L-alanine + tRNA(Ala), cytoplasmic => Ala-tRNA(Ala) + AMP + pyrophosphate  (cytoplasm)
   Genes: YALI0B04180g